A biochemical reaction

Equation:
4-Hydroxyquinoline + Oxygen + NADH + H+ <=> Quinoline-3,4-diol + NAD+ + H2O

Compounds:
* H2O (C00001, H2O)
* NAD+ (C00003, C21H28N7O14P2)
* NADH (C00004, C21H29N7O14P2)
* Oxygen (C00007, O2)
* H+ (C00080, H)
* Quinoline-3,4-diol (C06330, C9H7NO2)
* 4-Hydroxyquinoline (C06343, C9H7NO)

Substrate-product pairs:
* NAD+ / NADH (RC00001)
* Quinoline-3,4-diol / 4-Hydroxyquinoline (RC00046)

This reaction is quinolin-4(1H)-one,NADH:oxygen oxidoreductase (3-oxygenating).
KEGG reaction R05154

Enzymes:
* 4-hydroxyquinoline 3-monooxygenase (EC 1.14.13.62)

Cross-references:
* RHEA: 19328
